beta-D-apiofuranosyl-(1->6)-D-glucose (cpd25522) in ModelSEED biochemistry

formula C11H20O10, charge 0, mass 312.0; SMILES OC[C@@]1(O)CO[C@@H](OC[C@H]2O[C@@H](O)[C@H](O)[C@@H](O)[C@@H]2O)[C@@H]1O; InChIKey MRAAUGYJHQVNBA-KXIMMUTBSA-N

Synonyms: 1,6-beta-apiofuranosyl-glucopyranose; acuminose

MetaCyc CPD-9004

Formed in:
- H2O + 7-beta-D-apiofuranosyl-(1->6)-beta-D-glucopyranosyloxy) isoflavonoid <=> H+ + beta-D-apiofuranosyl-(1->6)-D-glucose + dalnigrein (rxn17939, EC 3.2.1.-, 3.2.1.161)
- H2O [inside] + ATP [inside] + beta-D-apiofuranosyl-(1->6)-D-glucose [outside] => ADP [inside] + Phosphate [inside] + H+ [inside] + beta-D-apiofuranosyl-(1->6)-D-glucose [inside] (rxn18570, EC 3.6.3.18)
- H2O + 7-beta-D-apiofuranosyl-(1->6)-beta-D-glucopyranosyloxy) isoflavonoid <=> 7-hydroxyisoflavones + beta-D-apiofuranosyl-(1->6)-D-glucose (rxn25401, EC 3.2.1.161)
- H2O + dalpatein 7-O-beta-D-apiofuranosyl-(1->6)-beta-D-glucopyranoside <=> H+ + beta-D-apiofuranosyl-(1->6)-D-glucose + 6,2'-dimethoxy-4',5'-methylenedioxyisoflavone (rxn25407, EC 3.2.1.-)
- beta-D-apiofuranosyl-(1->6)-D-glucose [outside] <=> beta-D-apiofuranosyl-(1->6)-D-glucose [inside] (rxn29434)
- H+ [outside] + beta-D-apiofuranosyl-(1->6)-D-glucose [outside] <=> H+ [inside] + beta-D-apiofuranosyl-(1->6)-D-glucose [inside] (rxn29603)
- H2O + Apiofuranosylglu-7-hydroxyisoflavonoids <=> 7-hydroxyisoflavones + beta-D-apiofuranosyl-(1->6)-D-glucose (rxn44285)
- H2O + benzyl 6-O-beta-D-apiofuranosyl-beta-D-glucopyranoside <=> Phenylcarbinol + beta-D-apiofuranosyl-(1->6)-D-glucose (rxn45181)
Consumed in:
- Chavicol + beta-D-apiofuranosyl-(1->6)-D-glucose => H2O + Furcatin (rxn44537)